Lect2 (MGI:MGI:1278342)
Organism: Mus musculus
Type: Gene Ontology causal activity model

Annotated activities:
- Lect2 acts causally upstream of or within negative regulation of Wnt signaling pathway [direct assay: PMID 18644872]